Pathway: (R)-pantothenate biosynthesis
Organism: Exiguobacterium sp. (strain ATCC BAA-1283 / AT1b)

Class: Cofactor biosynthesis

Sub-pathway: (R)-pantoate from 3-methyl-2-oxobutanoate
Step 1 of 2: 3-methyl-2-oxobutanoate hydroxymethyltransferase, gene panB (EAT1b_3015), UniProt C4L6Q0, EC 2.1.2.11
  (6R)-5,10-methylene-5,6,7,8-tetrahydrofolate + 3-methyl-2-oxobutanoate + H2O = 2-dehydropantoate + (6S)-5,6,7,8-tetrahydrofolate [RHEA:11824]
  Cofactors: Mg(2+)
  Location: Cytoplasm
  Function: Catalyzes the reversible reaction in which hydroxymethyl group from 5,10-methylenetetrahydrofolate is transferred onto alpha-ketoisovalerate to form ketopantoate.
  Evidence for the pathway: by sequence model

Sub-pathway: beta-alanine from L-aspartate
Step 1 of 1: Aspartate 1-decarboxylase, gene panD (EAT1b_3017), UniProt C4L6Q2, EC 4.1.1.11
  L-aspartate + H(+) = beta-alanine + CO2 [RHEA:19497]
  Cofactors: pyruvate
  Location: Cytoplasm
  Function: Catalyzes the pyruvoyl-dependent decarboxylation of aspartate to produce beta-alanine.
  Evidence for the pathway: by sequence model

Sub-pathway: (R)-pantothenate from (R)-pantoate and beta-alanine
Step 1 of 1: Pantothenate synthetase, gene panC (EAT1b_3016), UniProt C4L6Q1, EC 6.3.2.1
  (R)-pantoate + beta-alanine + ATP = (R)-pantothenate + AMP + diphosphate + H(+) [RHEA:10912]
  Location: Cytoplasm
  Evidence for the pathway: by sequence model
